MNXR161195: Phospholipid: diacylglycerol acyltransferase (16:1(9Z)/20:4(5Z,8Z,11Z,14Z)/20:4(5Z,8Z,11Z,14Z))

Reaction: 1,2-Diacyl-sn-glycerol(16:1(9Z)/20:4(5Z,8Z,11Z,14Z)) + Phosphatidylethanolamine(14:0/20:4(5Z,8Z,11Z,14Z)) = Triacylglycerol (16:1(9Z)/20:4(5Z,8Z,11Z,14Z)/20:4(5Z,8Z,11Z,14Z)) + 1-tetradecanoyl-sn-glycero-3-phosphoethanolamine
Not balanced or not checked.

The same reaction in each source database:
- BiGG PLDAGAT_HDE_ARA_ARA_PE_9_c (Phospholipid: diacylglycerol acyltransferase (16:1(9Z)/20:4(5Z,8Z,11Z,14Z)/20:4(5Z,8Z,11Z,14Z))): 1-Acyl-sn-glycero-3-phosphoethanolamine (n-C14:0) + Triacylglycerol (16:1(9Z)/20:4(5Z,8Z,11Z,14Z)/20:4(5Z,8Z,11Z,14Z)) = 1,2-Diacyl-sn-glycerol(16:1(9Z)/20:4(5Z,8Z,11Z,14Z)) + Phosphatidylethanolamine(14:0/20:4(5Z,8Z,11Z,14Z))
